The Aromatic Helical Polymer Nanochannel (ArHP-NC) Family (TC 1.D.127)
============================================================

Transporter Classification Database family. Class 1: Channels/Pores; subclass 1.D: Non-Ribosomally Synthesized Channels.

The Aromatic Helical Polymer Nanochannel (ArHP-NC) Family Qi et al. 2020 have synthesized aromatic helical polymer nanochannels by combining aromatic amide helical codons with pyridine-oxadiazole helical codons into helical structure sequences yielding a type of helical polymer nanochannel that shows structure-directed transmembrane transport functions. Although such nanochannels show relatively weak selectivity for the transport of alkali metal ions (Li+, Na+, K+, Rb+, and Cs+), accessible chemical mutation of helical structure sequences allow a chance for the design of desired channel property. The straightforward preparation of well-established pyridine-oxadiazole helical structures will promote the synthesis of such nanochannels. With the development of aromatic amide foldamers, a number of "monomers" will be available for the preparation of helical polymer nanochannels (Qi et al. 2020).